MNXR183007: reaction in the MetaNetX namespace

Reaction: UDP (MNXM1102128) + (Xyl)1(Ser)1 (MNXM162302) = UDP-alpha-D-xylose (MNXM1363954) + Protein serine (MNXM728743)
Not balanced or not checked.

The same reaction in each source database:
- ModelSEED rxn39534: UDP-xylose + Protein serine = UDP + (Xyl)1(Ser)1
